Regulon: ArgR regulon
Organism: Corynebacterium diphtheriae NCTC 13129
Source: RegPrecise 3
Regulator type: Transcription factor
Regulation mode: repressor
Size: 8 genes in 1 operons
Method: comparative genomics reconstruction; positions are relative to the first gene's start codon
Biological process: Arginine biosynthesis
Effector: Arginine
Regulator family: ArgR
Regulator locus tag: DIP1172
Regulog: ArgR - Corynebacteriaceae

Regulated operons:
- argC-argJ-argB-argD-argF-argR-argG-argH. Sites: TGAATGTTCTGAA at -199 (score 4.2); CGAATACTTTACA at -45 (score 4.2). Genes: argC (DIP1167): N-acetyl-gamma-glutamyl-phosphate reductase (EC 1.2.1.38); argJ (DIP1168): Glutamate N-acetyltransferase (EC 2.3.1.35) / N-acetylglutamate synthase (EC 2.3.1.1); argB (DIP1169): Acetylglutamate kinase (EC 2.7.2.8); argD (DIP1170): Acetylornithine aminotransferase (EC 2.6.1.11); argF (DIP1171): Ornithine carbamoyltransferase (EC 2.1.3.3); argR (DIP1172): Arginine pathway regulatory protein ArgR, repressor of arg regulon; argG (DIP1173): Argininosuccinate synthase (EC 6.3.4.5); argH (DIP1174): Argininosuccinate lyase (EC 4.3.2.1).
